Reaction: Octodecanoyl-ACP + NADP(+) = Trans-Octodec-2-enoyl-ACP + NADPH
Not balanced or not checked.
Compounds:
- Octodecanoyl-ACP (MNXM1093476; biggM:octACP)
- NADP(+) (MNXM5; chebi:58349), C21H25N7O17P3, charge -3, SMILES NC(=O)C1=CC=C[N+]([C@@H]2O[C@H](COP(=O)([O-])OP(=O)([O-])OC[C@H]3O[C@@H](N4C=NC5=C4N=CN=C5N)[C@H](OP(=O)([O-])[O-])[C@@H]3O)[C@@H](O)[C@H]2O)=C1
- Trans-Octodec-2-enoyl-ACP (MNXM1094299; biggM:to2eACP)
- NADPH (MNXM738702; chebi:57783), C21H26N7O17P3, charge -4, SMILES NC(=O)C1=CN([C@@H]2O[C@H](COP(=O)([O-])OP(=O)([O-])OC[C@H]3O[C@@H](N4C=NC5=C4N=CN=C5N)[C@H](OP(=O)([O-])[O-])[C@@H]3O)[C@@H](O)[C@H]2O)C=CC1

The same reaction in each source database:
- BiGG: Nicotinamide adenine dinucleotide phosphate + Octodecanoyl-ACP = H+ + Nicotinamide adenine dinucleotide phosphate - reduced + Trans-Octodec-2-enoyl-ACP

Names: Trans-Octodec-2-enoyl-ACP NAD oxidoreductase A-specific

Source identifiers: BiGG TRO2EAO
MetaNetX MNXR163040
